Organism: Bos taurus
Type: enzyme
General function: Energy production and conversion

Associated metabolites:
Oxalacetic acid; NAD; NADH

Protein: Malate dehydrogenase (gene MDH2, UniProt Q0QF29, BMDBP00621)